Foxtail Millet Improves Blood Glucose Metabolism in Diabetic Rats through PI3K/AKT and NFKB Signaling Pathways Mediated by Gut Microbiota
Foxtail Millet Improves Blood Glucose Metabolism in Diabetic Rats through PI3K/AKT and NF-κB Signaling Pathways Mediated by Gut Microbiota. Xin Ren, et al. Nutrients. 2021 Jun;13(6):1837. PMC8228963, F8

The mechanisms underlying the hypoglycemic effect of foxtail millet from the perspective of signaling pathways. Foxtail millet supplementation might improve the blood glucose metabolism by inhibiting gluconeogenesis, stimulating glycolysis, and repairing fatty acid synthesis through the insulin-mediated PI3K/AKT signaling pathway, as well as reducing inflammation through the NF-κB signaling pathway. Red background, significantly upregulated genes or proteins; grey background, significantly downregulated genes or proteins; arrow for promotion and —| for inhibition; IRS, insulin receptor substrate; PI3K, phosphatidylinositol-3-kinase; AKT, protein kinase B; GK, glucose kinase; PK, pyruvate kinase; G6P, glucose-6-phosphatase; FBP, fructose bisphosphatase; PEPCK, phosphoenolpyruvate carboxy; FAS, fatty acid synthase; ACC, acetyl-CoA carboxylase; SREBP1c, sterol regulatory element-binding protein-1c; IΚB, κB kinase; IKK, inhibitor of κB kinase.

Candidate Homo sapiens genes, from OCR of the figure and alias matching: TNF, IL1B, FAS
Candidate Mus musculus genes, from OCR of the figure and alias matching: Tnf, Acc, Fas, pk
